Organism: Arthrobacter sp. (strain FB24)

Sub-pathway: isopentenyl diphosphate from 1-deoxy-D-xylulose 5-phosphate
Step 1 of 6: 1-deoxy-D-xylulose 5-phosphate reductoisomerase, gene dxr (Arth_1399), UniProt A0JUS3, EC 1.1.1.267
  1-deoxy-D-xylulose 5-phosphate + NADPH + H(+) => 2-C-methyl-D-erythritol 4-phosphate + NADP(+) [RHEA:13717]
  Cofactors: Mg(2+), Mn(2+)
  Function: Catalyzes the NADPH-dependent rearrangement and reduction of 1-deoxy-D-xylulose-5-phosphate (DXP) to 2-C-methyl-D-erythritol 4-phosphate (MEP).
  Evidence for the pathway: by sequence model
Step 3 of 6: 4-diphosphocytidyl-2-C-methyl-D-erythritol kinase, gene ispE (Arth_1214), UniProt A0JU88, EC 2.7.1.148
  4-CDP-2-C-methyl-D-erythritol + ATP = 4-CDP-2-C-methyl-D-erythritol 2-phosphate + ADP + H(+) [RHEA:18437]
  Function: Catalyzes the phosphorylation of the position 2 hydroxy group of 4-diphosphocytidyl-2C-methyl-D-erythritol.
  Evidence for the pathway: by sequence model
Step 5 of 6: 4-hydroxy-3-methylbut-2-en-1-yl diphosphate synthase (flavodoxin), gene ispG (Arth_1404), UniProt A0JUS8, EC 1.17.7.3
  (2E)-4-hydroxy-3-methylbut-2-enyl diphosphate + oxidized [flavodoxin] + H2O + 2 H(+) = 2-C-methyl-D-erythritol 2,4-cyclic diphosphate + reduced [flavodoxin] [RHEA:43604]
  Cofactors: [4Fe-4S] cluster
  Function: Converts 2C-methyl-D-erythritol 2,4-cyclodiphosphate (ME-2,4cPP) into 1-hydroxy-2-methyl-2-(E)-butenyl 4-diphosphate.
  Evidence for the pathway: by sequence model

Pathway: isopentenyl diphosphate biosynthesis via DXP pathway (isoprenoid biosynthesis) in Arthrobacter sp. (strain FB24).
